KLHL22: pathway-derived functional interactions
Reactome functional interaction network. Organism: Homo sapiens.

KLHL22 is acted on by [catalysis] COPS2, COPS3, COPS4, COPS5, COPS6, COPS7A, COPS7B, COPS8, GPS1.
KLHL22 is acted on by [expression control] CCNT2, RAD21, SMC3.
KLHL22 is functionally linked, without direction, to [same complex, shared input] CAND1, CCDC22, COMMD1, NEDD8, UBE2M.
KLHL22 is functionally linked, without direction, to [same complex] CUL3, RBX1.